taxifolin
Mus musculus, Comparative Toxicogenomics Database, MeSH C003377

Taxifolin results in decreased expression of protein:
- Hmox1, Nfe2l2 (PMID 31152760)

Taxifolin results in decreased expression of protein modified form:
- Agt (PMID 24269735)

Interactions in context:
- Chlorpyrifos inhibits the reaction [taxifolin results in decreased expression of HMOX1 protein] (PMID 31152760)
- taxifolin inhibits the reaction [Chlorpyrifos results in increased secretion of IFNG protein] (PMID 31152760)
- Chlorpyrifos inhibits the reaction [taxifolin results in decreased expression of NFE2L2 protein] (PMID 31152760)
- taxifolin inhibits the reaction [Lipopolysaccharides results in increased expression of PTGS2 mRNA] (PMID 21341175)
- taxifolin inhibits the reaction [Chlorpyrifos results in increased secretion of TNF protein] (PMID 31152760)

Effects on cell and tissue processes:
- taxifolin results in decreased astrocyte cell migration, in Brain, Astrocytes, Cells, Cultured (PMID 24963869)
- taxifolin inhibits the reaction [Chlorpyrifos results in decreased cellular metabolic process], in Microglia, Cell Line, Transformed (PMID 31152760)
- taxifolin affects negative regulation of apoptotic process, in Myocytes, Cardiac (PMID 24269735)
- taxifolin results in increased neuron projection development, in Cerebellum, Neurons, Cells, Cultured (PMID 24963869)
- taxifolin results in increased neuron projection development, in Spinal Cord, Motor Neurons, Cells, Cultured (PMID 24963869)
- taxifolin results in increased neuron projection development, in Ganglia, Spinal, Neurons, Cells, Cultured (PMID 24963869)
- taxifolin results in increased positive regulation of neuron migration, in Cerebellum, Neurons, Cells, Cultured (PMID 24963869)
- taxifolin affects positive regulation of receptor signaling pathway via JAK-STAT (PMID 24269735)
- taxifolin inhibits the reaction [Chlorpyrifos results in increased reactive oxygen species biosynthetic process], in Microglia, Cell Line, Transformed (PMID 31152760)
- taxifolin results in increased Schwann cell development, in Ganglia, Spinal, Schwann Cells, Cells, Cultured (PMID 24963869)
